General scheme of a DNA scaffold system
Improved Production of l-Threonine in Escherichia coli by Use of a DNA Scaffold System. Jun Hyoung Lee, et al. Appl Environ Microbiol. 2013 Feb;79(3):774-782. PMC3568567, F1

General scheme of a DNA scaffold system. Enzymes of a desired metabolic pathway are fused with artificial DNA binding domains consisting of 4 ZFPs. The fused enzymes are then bound to their specific target sites on the DNA scaffold to form an artificial enzymatic cascade. The number of enzymes bound to the DNA scaffold, order of enzymes, relative angles of enzymes to each other, and distance between the binding sites for each enzyme can be controlled in a designable manner by simply changing the sequence of binding sites on the DNA scaffold.
